Organism: Mus musculus
Source: MouseCyc (gene list; steps from MetaCyc)

Reaction steps:
1. glycerol [out] => glycerol [in] (location: inner membrane (sensu Gram-negative Bacteria))
2. glycerol + ATP => H+ + sn-glycerol 3-phosphate + ADP (EC 2.7.1.30)
3. an electron-transfer quinone + sn-glycerol 3-phosphate [in] => an electron-transfer quinol + glycerone phosphate [in] (EC 1.1.5.3; location: inner membrane (sensu Gram-negative Bacteria))

Genes (4): Gk, Gk2, Gk5, Gykl1

The pathway described above is: glycerol degradation IV

Identifier: PWY-4261
Pathway class: Fatty Acid and Lipid Degradation; Glycerol Degradation
Part of: glycerol and glycerophosphodiester degradation
Linked pathways: glycerone phosphate -> gluconeogenesis I -> Glycolysis
Expected taxonomic range: Archaea; Bacteria; Viridiplantae; Fungi
